Relations of Homo sapiens LINC02091 in Comparative Toxicogenomics Database, through Pathway Commons

LINC02091 is affected by benzo[a]pyrene [PMID 30157460]; benzo[e]pyrene [PMID 30157460]; methapyrilene [PMID 30157460].